Curated chemical-gene interactions, Comparative Toxicogenomics Database (part 10 of 10)
Organism: Homo sapiens

- [the compound co-treated with Deoxycholic Acid co-treated with Chenodeoxycholic Acid co-treated with Glycodeoxycholic Acid co-treated with Glycocholic Acid co-treated with 6-hydroxy-5-((p- sulfophenyl)azo)-2-naphthalenesulfonic acid disodium salt] results in decreased expression of TJP2 mRNA (PMID 33819548)
- [the compound co-treated with Deoxycholic Acid co-treated with Chenodeoxycholic Acid co-treated with Glycodeoxycholic Acid co-treated with Glycocholic Acid co-treated with Acetaminophen] results in decreased expression of TJP2 mRNA (PMID 33819548)
- [the compound co-treated with Deoxycholic Acid co-treated with Chenodeoxycholic Acid co-treated with Glycodeoxycholic Acid co-treated with Glycocholic Acid co-treated with Cyclosporine] results in decreased expression of TJP2 mRNA (PMID 33819548)
- [the compound co-treated with Deoxycholic Acid co-treated with Chenodeoxycholic Acid co-treated with Glycodeoxycholic Acid co-treated with Glycocholic Acid co-treated with nefazodone] results in decreased expression of TJP2 mRNA (PMID 33819548)
- [the compound co-treated with Deoxycholic Acid co-treated with Chenodeoxycholic Acid co-treated with Glycodeoxycholic Acid co-treated with Glycocholic Acid co-treated with 6-hydroxy-5-((p- sulfophenyl)azo)-2-naphthalenesulfonic acid disodium salt] results in increased expression of TLR3 mRNA (PMID 33819548)
- [the compound co-treated with Deoxycholic Acid co-treated with Chenodeoxycholic Acid co-treated with Glycodeoxycholic Acid co-treated with Glycocholic Acid co-treated with Acetaminophen] results in increased expression of TLR3 mRNA (PMID 33819548)
- [the compound co-treated with Deoxycholic Acid co-treated with Chenodeoxycholic Acid co-treated with Glycodeoxycholic Acid co-treated with Glycocholic Acid co-treated with Tartrazine] results in increased expression of TLR3 mRNA (PMID 33819548)
- [the compound co-treated with Deoxycholic Acid co-treated with Chenodeoxycholic Acid co-treated with Glycodeoxycholic Acid co-treated with Glycocholic Acid co-treated with Triclosan] results in increased expression of TLR3 mRNA (PMID 33819548)
- [the compound co-treated with Deoxycholic Acid co-treated with Chenodeoxycholic Acid co-treated with Glycodeoxycholic Acid co-treated with Glycocholic Acid co-treated with Acetaminophen] results in decreased expression of TLR4 mRNA (PMID 33819548)
- [the compound co-treated with Deoxycholic Acid co-treated with Chenodeoxycholic Acid co-treated with Glycodeoxycholic Acid co-treated with Glycocholic Acid co-treated with Atazanavir Sulfate] results in increased expression of TLR4 mRNA (PMID 33819548)
- [the compound co-treated with Deoxycholic Acid co-treated with Chenodeoxycholic Acid co-treated with Glycodeoxycholic Acid co-treated with Glycocholic Acid co-treated with Cyclosporine] results in increased expression of TLR4 mRNA (PMID 33819548)
- [the compound co-treated with Deoxycholic Acid co-treated with Chenodeoxycholic Acid co-treated with Glycodeoxycholic Acid co-treated with Glycocholic Acid co-treated with nefazodone] results in increased expression of TLR4 mRNA (PMID 33819548)
- [the compound co-treated with Deoxycholic Acid co-treated with Chenodeoxycholic Acid co-treated with Glycodeoxycholic Acid co-treated with Glycocholic Acid co-treated with Tartrazine] results in increased expression of TLR4 mRNA (PMID 33819548)
- [Acetaminophen co-treated with the compound co-treated with Deoxycholic Acid co-treated with Chenodeoxycholic Acid co-treated with Glycodeoxycholic Acid co-treated with Glycocholic Acid] results in decreased expression of TM4SF4 mRNA (PMID 34589561)
- [Tartrazine co-treated with the compound co-treated with Deoxycholic Acid co-treated with Chenodeoxycholic Acid co-treated with Glycodeoxycholic Acid co-treated with Glycocholic Acid] results in increased expression of TMEM171 mRNA (PMID 34589561)
- [Tartrazine co-treated with the compound co-treated with Deoxycholic Acid co-treated with Chenodeoxycholic Acid co-treated with Glycodeoxycholic Acid co-treated with Glycocholic Acid] results in increased expression of TNC mRNA (PMID 34589561)
- [Tartrazine co-treated with the compound co-treated with Deoxycholic Acid co-treated with Chenodeoxycholic Acid co-treated with Glycodeoxycholic Acid co-treated with Glycocholic Acid] results in increased expression of TNFAIP6 mRNA (PMID 34589561)
- [the compound co-treated with Deoxycholic Acid co-treated with Chenodeoxycholic Acid co-treated with Glycodeoxycholic Acid co-treated with Glycocholic Acid co-treated with Atazanavir Sulfate] results in increased expression of TNFRSF10A mRNA (PMID 33819548)
- [the compound co-treated with Deoxycholic Acid co-treated with Chenodeoxycholic Acid co-treated with Glycodeoxycholic Acid co-treated with Glycocholic Acid co-treated with Cyclosporine] results in increased expression of TNFRSF10A mRNA (PMID 33819548)
- [the compound co-treated with Deoxycholic Acid co-treated with Chenodeoxycholic Acid co-treated with Glycodeoxycholic Acid co-treated with Glycocholic Acid co-treated with nefazodone] results in increased expression of TNFRSF10A mRNA (PMID 33819548)
- [the compound co-treated with Deoxycholic Acid co-treated with Chenodeoxycholic Acid co-treated with Glycodeoxycholic Acid co-treated with Glycocholic Acid co-treated with 6-hydroxy-5-((p- sulfophenyl)azo)-2-naphthalenesulfonic acid disodium salt] results in increased expression of TNFRSF9 mRNA (PMID 33819548)
- [the compound co-treated with Deoxycholic Acid co-treated with Chenodeoxycholic Acid co-treated with Glycodeoxycholic Acid co-treated with Glycocholic Acid co-treated with Acetaminophen] results in increased expression of TNFRSF9 mRNA (PMID 33819548)
- [the compound co-treated with Deoxycholic Acid co-treated with Chenodeoxycholic Acid co-treated with Glycodeoxycholic Acid co-treated with Glycocholic Acid co-treated with Tartrazine] results in increased expression of TNFRSF9 mRNA (PMID 33819548)
- [the compound co-treated with Deoxycholic Acid co-treated with Chenodeoxycholic Acid co-treated with Glycodeoxycholic Acid co-treated with Glycocholic Acid co-treated with Triclosan] results in increased expression of TNFRSF9 mRNA (PMID 33819548)
- [the compound co-treated with Deoxycholic Acid co-treated with Chenodeoxycholic Acid co-treated with Glycodeoxycholic Acid co-treated with Glycocholic Acid co-treated with 6-hydroxy-5-((p- sulfophenyl)azo)-2-naphthalenesulfonic acid disodium salt] results in decreased expression of TNFSF10 mRNA (PMID 33819548)
- [the compound co-treated with Deoxycholic Acid co-treated with Chenodeoxycholic Acid co-treated with Glycodeoxycholic Acid co-treated with Glycocholic Acid co-treated with Acetaminophen] results in decreased expression of TNFSF10 mRNA (PMID 33819548)
- [the compound co-treated with Deoxycholic Acid co-treated with Chenodeoxycholic Acid co-treated with Glycodeoxycholic Acid co-treated with Glycocholic Acid co-treated with Atazanavir Sulfate] results in decreased expression of TNFSF10 mRNA (PMID 33819548)
- [the compound co-treated with Deoxycholic Acid co-treated with Chenodeoxycholic Acid co-treated with Glycodeoxycholic Acid co-treated with Glycocholic Acid co-treated with Cyclosporine] results in decreased expression of TNFSF10 mRNA (PMID 33819548)
- [the compound co-treated with Deoxycholic Acid co-treated with Chenodeoxycholic Acid co-treated with Glycodeoxycholic Acid co-treated with Glycocholic Acid co-treated with nefazodone] results in decreased expression of TNFSF10 mRNA (PMID 33819548)
- [the compound co-treated with Deoxycholic Acid co-treated with Chenodeoxycholic Acid co-treated with Glycodeoxycholic Acid co-treated with Glycocholic Acid co-treated with Tartrazine] results in decreased expression of TNFSF10 mRNA (PMID 33819548)
- [6-hydroxy-5-((p- sulfophenyl)azo)-2-naphthalenesulfonic acid disodium salt co-treated with the compound co-treated with Deoxycholic Acid co-treated with Chenodeoxycholic Acid co-treated with Glycodeoxycholic Acid co-treated with Glycocholic Acid] results in increased expression of TNFSF11 mRNA (PMID 34589561)
- [the compound co-treated with Deoxycholic Acid co-treated with Chenodeoxycholic Acid co-treated with Glycodeoxycholic Acid co-treated with Glycocholic Acid co-treated with 6-hydroxy-5-((p- sulfophenyl)azo)-2-naphthalenesulfonic acid disodium salt] results in increased expression of TNFSF11 mRNA (PMID 33819548)
- [the compound co-treated with Deoxycholic Acid co-treated with Chenodeoxycholic Acid co-treated with Glycodeoxycholic Acid co-treated with Glycocholic Acid co-treated with Acetaminophen] results in decreased expression of TNFSF11 mRNA (PMID 33819548)
- [the compound co-treated with Deoxycholic Acid co-treated with Chenodeoxycholic Acid co-treated with Glycodeoxycholic Acid co-treated with Glycocholic Acid co-treated with Atazanavir Sulfate] results in increased expression of TNFSF11 mRNA (PMID 33819548)
- [the compound co-treated with Deoxycholic Acid co-treated with Chenodeoxycholic Acid co-treated with Glycodeoxycholic Acid co-treated with Glycocholic Acid co-treated with nefazodone] results in increased expression of TNFSF11 mRNA (PMID 33819548)
- [the compound co-treated with Deoxycholic Acid co-treated with Chenodeoxycholic Acid co-treated with Glycodeoxycholic Acid co-treated with Glycocholic Acid co-treated with Tartrazine] results in increased expression of TNFSF11 mRNA (PMID 33819548)
- [the compound co-treated with Deoxycholic Acid co-treated with Chenodeoxycholic Acid co-treated with Glycodeoxycholic Acid co-treated with Glycocholic Acid] results in increased expression of TPM1 mRNA (PMID 34589561)
- [6-hydroxy-5-((p- sulfophenyl)azo)-2-naphthalenesulfonic acid disodium salt co-treated with the compound co-treated with Deoxycholic Acid co-treated with Chenodeoxycholic Acid co-treated with Glycodeoxycholic Acid co-treated with Glycocholic Acid] results in increased expression of TSGA10 mRNA (PMID 34589561)
- [Acetaminophen co-treated with the compound co-treated with Deoxycholic Acid co-treated with Chenodeoxycholic Acid co-treated with Glycodeoxycholic Acid co-treated with Glycocholic Acid] results in increased expression of TSLP mRNA (PMID 34589561)
- [6-hydroxy-5-((p- sulfophenyl)azo)-2-naphthalenesulfonic acid disodium salt co-treated with the compound co-treated with Deoxycholic Acid co-treated with Chenodeoxycholic Acid co-treated with Glycodeoxycholic Acid co-treated with Glycocholic Acid] results in increased expression of TUBA1A mRNA (PMID 34589561)
- [the compound co-treated with Deoxycholic Acid co-treated with Chenodeoxycholic Acid co-treated with Glycodeoxycholic Acid co-treated with Glycocholic Acid co-treated with Cyclosporine] results in increased expression of UBA5 mRNA (PMID 33819548)
- [the compound co-treated with Deoxycholic Acid co-treated with Chenodeoxycholic Acid co-treated with Glycodeoxycholic Acid co-treated with Glycocholic Acid co-treated with nefazodone] results in increased expression of UBA5 mRNA (PMID 33819548)
- [the compound co-treated with Deoxycholic Acid co-treated with Chenodeoxycholic Acid co-treated with Glycodeoxycholic Acid co-treated with Glycocholic Acid] results in increased expression of UBA5 mRNA (PMID 33819548)
- [Cyclosporine co-treated with the compound co-treated with Deoxycholic Acid co-treated with Chenodeoxycholic Acid co-treated with Glycodeoxycholic Acid co-treated with Glycocholic Acid] results in increased expression of UBE2K mRNA (PMID 32152650)
- [the compound co-treated with Deoxycholic Acid co-treated with Chenodeoxycholic Acid co-treated with Glycodeoxycholic Acid co-treated with Glycocholic Acid co-treated with Acetaminophen] results in decreased expression of UGP2 mRNA (PMID 33819548)
- [the compound co-treated with Deoxycholic Acid co-treated with Chenodeoxycholic Acid co-treated with Glycodeoxycholic Acid co-treated with Glycocholic Acid co-treated with Cyclosporine] results in decreased expression of UGP2 mRNA (PMID 33819548)
- [the compound co-treated with Deoxycholic Acid co-treated with Chenodeoxycholic Acid co-treated with Glycodeoxycholic Acid co-treated with Glycocholic Acid] results in decreased expression of UGT1A1 mRNA (PMID 33819548)
- [Acetaminophen co-treated with the compound co-treated with Deoxycholic Acid co-treated with Chenodeoxycholic Acid co-treated with Glycodeoxycholic Acid co-treated with Glycocholic Acid] results in decreased expression of UGT2A3 mRNA (PMID 34589561)
- [Acetaminophen co-treated with the compound co-treated with Deoxycholic Acid co-treated with Chenodeoxycholic Acid co-treated with Glycodeoxycholic Acid co-treated with Glycocholic Acid] results in decreased expression of UGT2B15 mRNA (PMID 34589561)
- [the compound co-treated with Deoxycholic Acid co-treated with Chenodeoxycholic Acid co-treated with Glycodeoxycholic Acid co-treated with Glycocholic Acid co-treated with Acetaminophen] results in decreased expression of UGT2B15 mRNA (PMID 33819548)
- [the compound co-treated with Deoxycholic Acid co-treated with Chenodeoxycholic Acid co-treated with Glycodeoxycholic Acid co-treated with Glycocholic Acid co-treated with Atazanavir Sulfate] results in decreased expression of UGT2B15 mRNA (PMID 33819548)
- [the compound co-treated with Deoxycholic Acid co-treated with Chenodeoxycholic Acid co-treated with Glycodeoxycholic Acid co-treated with Glycocholic Acid co-treated with Cyclosporine] results in decreased expression of UGT2B15 mRNA (PMID 33819548)
- [the compound co-treated with Deoxycholic Acid co-treated with Chenodeoxycholic Acid co-treated with Glycodeoxycholic Acid co-treated with Glycocholic Acid co-treated with nefazodone] results in decreased expression of UGT2B15 mRNA (PMID 33819548)
- [Acetaminophen co-treated with the compound co-treated with Deoxycholic Acid co-treated with Chenodeoxycholic Acid co-treated with Glycodeoxycholic Acid co-treated with Glycocholic Acid] results in decreased expression of UGT2B4 mRNA (PMID 34589561)
- [Atazanavir Sulfate co-treated with the compound co-treated with Deoxycholic Acid co-treated with Chenodeoxycholic Acid co-treated with Glycodeoxycholic Acid co-treated with Glycocholic Acid] results in decreased expression of UGT2B4 mRNA (PMID 32152650)
- [Cyclosporine co-treated with the compound co-treated with Deoxycholic Acid co-treated with Chenodeoxycholic Acid co-treated with Glycodeoxycholic Acid co-treated with Glycocholic Acid] results in decreased expression of UGT2B4 mRNA (PMID 32152650)
- [the compound co-treated with Deoxycholic Acid co-treated with Chenodeoxycholic Acid co-treated with Glycodeoxycholic Acid co-treated with Glycocholic Acid co-treated with Acetaminophen] results in decreased expression of UGT2B4 mRNA (PMID 33819548)
- [the compound co-treated with Deoxycholic Acid co-treated with Chenodeoxycholic Acid co-treated with Glycodeoxycholic Acid co-treated with Glycocholic Acid co-treated with Tartrazine] results in decreased expression of UGT2B4 mRNA (PMID 33819548)
- [nefazodone co-treated with the compound co-treated with Deoxycholic Acid co-treated with Chenodeoxycholic Acid co-treated with Glycodeoxycholic Acid co-treated with Glycocholic Acid] results in decreased expression of UGT2B4 mRNA (PMID 32152650)
- [Acetaminophen co-treated with the compound co-treated with Deoxycholic Acid co-treated with Chenodeoxycholic Acid co-treated with Glycodeoxycholic Acid co-treated with Glycocholic Acid] results in increased expression of UNC5B mRNA (PMID 34589561)
- [Acetaminophen co-treated with the compound co-treated with Deoxycholic Acid co-treated with Chenodeoxycholic Acid co-treated with Glycodeoxycholic Acid co-treated with Glycocholic Acid] results in increased expression of UPP1 mRNA (PMID 34589561)
- [Cyclosporine co-treated with the compound co-treated with Deoxycholic Acid co-treated with Chenodeoxycholic Acid co-treated with Glycodeoxycholic Acid co-treated with Glycocholic Acid] results in increased expression of USP14 mRNA (PMID 32152650)
- [Cyclosporine co-treated with the compound co-treated with Deoxycholic Acid co-treated with Chenodeoxycholic Acid co-treated with Glycodeoxycholic Acid co-treated with Glycocholic Acid] results in increased expression of VCP mRNA (PMID 32152650)
- [Acetaminophen co-treated with the compound co-treated with Deoxycholic Acid co-treated with Chenodeoxycholic Acid co-treated with Glycodeoxycholic Acid co-treated with Glycocholic Acid] results in decreased expression of VNN1 mRNA (PMID 34589561)
- [the compound co-treated with Deoxycholic Acid co-treated with Chenodeoxycholic Acid co-treated with Glycodeoxycholic Acid co-treated with Glycocholic Acid] results in decreased expression of VNN1 mRNA (PMID 34589561)
- [6-hydroxy-5-((p- sulfophenyl)azo)-2-naphthalenesulfonic acid disodium salt co-treated with the compound co-treated with Deoxycholic Acid co-treated with Chenodeoxycholic Acid co-treated with Glycodeoxycholic Acid co-treated with Glycocholic Acid] results in increased expression of WDR78 mRNA (PMID 34589561)
- [Tartrazine co-treated with the compound co-treated with Deoxycholic Acid co-treated with Chenodeoxycholic Acid co-treated with Glycodeoxycholic Acid co-treated with Glycocholic Acid] results in increased expression of WFDC21P mRNA (PMID 34589561)
- [Triclosan co-treated with the compound co-treated with Deoxycholic Acid co-treated with Chenodeoxycholic Acid co-treated with Glycodeoxycholic Acid co-treated with Glycocholic Acid] results in increased expression of XAF1 mRNA (PMID 34589561)
- [Tartrazine co-treated with the compound co-treated with Deoxycholic Acid co-treated with Chenodeoxycholic Acid co-treated with Glycodeoxycholic Acid co-treated with Glycocholic Acid] results in increased expression of ZC3H12A mRNA (PMID 34589561)

Effects on cell and tissue processes:
- the compound results in increased apoptotic process, in Hep G2 Cells (PMID 16322111)
- Sulfasalazine inhibits the reaction [the compound results in increased apoptotic process], in Hep G2 Cells (PMID 16322111)
- the compound results in decreased autophagosome organization, in Liver, Cell Line (PMID 32439580)
- TFE3 protein inhibits the reaction [the compound results in decreased autophagosome organization], in Liver, Cell Line (PMID 32439580)
- [deoxynivalenol affects bile acid and bile salt transport] which results in decreased transport of the compound, in Caco-2 Cells (PMID 35224661)
- [perfluorooctane sulfonic acid affects bile acid biosynthetic process] which results in decreased secretion of the compound, in Liver, Cell Line, Tumor (PMID 32253466)
- [perfluorooctanoic acid affects bile acid biosynthetic process] which results in decreased secretion of the compound, in Liver, Cell Line, Tumor (PMID 32253466)
- [Amoxicillin-Potassium Clavulanate Combination affects bile acid metabolic process] which results in increased abundance of the compound, in Serum (PMID 34767876)
- Atazanavir Sulfate affects the reaction [[[the compound co-treated with Deoxycholic Acid co-treated with Chenodeoxycholic Acid co-treated with Glycodeoxycholic Acid co-treated with Glycocholic Acid] affects bile acid metabolic process] which affects the abundance of Chenodeoxycholic Acid], in Hepatocytes, Cell Line (PMID 32152650)
- Atazanavir Sulfate affects the reaction [[[the compound co-treated with Deoxycholic Acid co-treated with Chenodeoxycholic Acid co-treated with Glycodeoxycholic Acid co-treated with Glycocholic Acid] affects bile acid metabolic process] which affects the abundance of the compound], in Hepatocytes, Cell Line (PMID 32152650)
- Atazanavir Sulfate affects the reaction [[[the compound co-treated with Deoxycholic Acid co-treated with Chenodeoxycholic Acid co-treated with Glycodeoxycholic Acid co-treated with Glycocholic Acid] affects bile acid metabolic process] which affects the abundance of Glycodeoxycholic Acid], in Hepatocytes, Cell Line (PMID 32152650)
- [[Bosentan affects bile acid metabolic process] which results in decreased abundance of Bile Acids and Salts] which results in decreased abundance of the compound, in Liver, Cell Line, Tumor, Intracellular Space (PMID 35724847)
- [Bosentan affects bile acid metabolic process] which results in decreased abundance of the compound, in Liver, Cell Line, Tumor, Intracellular Space (PMID 35724847)
- [Clavulanic Acid results in decreased bile acid metabolic process] which results in decreased abundance of the compound, in Hepatocytes, Cells, Cultured (PMID 34767876)
- Cyclosporine affects the reaction [[[the compound co-treated with Deoxycholic Acid co-treated with Chenodeoxycholic Acid co-treated with Glycodeoxycholic Acid co-treated with Glycocholic Acid] affects bile acid metabolic process] which affects the abundance of Chenodeoxycholic Acid], in Hepatocytes, Cell Line (PMID 32152650)
- Cyclosporine affects the reaction [[[the compound co-treated with Deoxycholic Acid co-treated with Chenodeoxycholic Acid co-treated with Glycodeoxycholic Acid co-treated with Glycocholic Acid] affects bile acid metabolic process] which affects the abundance of Deoxycholic Acid], in Hepatocytes, Cell Line (PMID 32152650)
- Cyclosporine affects the reaction [[[the compound co-treated with Deoxycholic Acid co-treated with Chenodeoxycholic Acid co-treated with Glycodeoxycholic Acid co-treated with Glycocholic Acid] affects bile acid metabolic process] which affects the abundance of the compound], in Hepatocytes, Cell Line (PMID 32152650)
- Cyclosporine affects the reaction [[[the compound co-treated with Deoxycholic Acid co-treated with Chenodeoxycholic Acid co-treated with Glycodeoxycholic Acid co-treated with Glycocholic Acid] affects bile acid metabolic process] which affects the abundance of Glycodeoxycholic Acid], in Hepatocytes, Cell Line (PMID 32152650)
- [the compound co-treated with Deoxycholic Acid co-treated with Chenodeoxycholic Acid co-treated with Glycodeoxycholic Acid co-treated with Glycocholic Acid] affects bile acid metabolic process, in Hepatocytes, Cell Line (PMID 32152650)
- [[the compound co-treated with Deoxycholic Acid co-treated with Chenodeoxycholic Acid co-treated with Glycodeoxycholic Acid co-treated with Glycocholic Acid] affects bile acid metabolic process] which affects the abundance of Chenodeoxycholic Acid, in Hepatocytes, Cell Line (PMID 32152650)
- [[the compound co-treated with Deoxycholic Acid co-treated with Chenodeoxycholic Acid co-treated with Glycodeoxycholic Acid co-treated with Glycocholic Acid] affects bile acid metabolic process] which affects the abundance of Deoxycholic Acid, in Hepatocytes, Cell Line (PMID 32152650)
- [[the compound co-treated with Deoxycholic Acid co-treated with Chenodeoxycholic Acid co-treated with Glycodeoxycholic Acid co-treated with Glycocholic Acid] affects bile acid metabolic process] which affects the abundance of the compound, in Hepatocytes, Cell Line (PMID 32152650)
- [[the compound co-treated with Deoxycholic Acid co-treated with Chenodeoxycholic Acid co-treated with Glycodeoxycholic Acid co-treated with Glycocholic Acid] affects bile acid metabolic process] which affects the abundance of Glycodeoxycholic Acid, in Hepatocytes, Cell Line (PMID 32152650)
- [[Lopinavir affects bile acid metabolic process] which results in decreased abundance of Bile Acids and Salts] which results in decreased abundance of the compound, in Liver, Cell Line, Tumor, Intracellular Space (PMID 35724847)
- [Lopinavir affects bile acid metabolic process] which results in decreased abundance of the compound, in Liver, Cell Line, Tumor, Intracellular Space (PMID 35724847)
- nefazodone affects the reaction [[[the compound co-treated with Deoxycholic Acid co-treated with Chenodeoxycholic Acid co-treated with Glycodeoxycholic Acid co-treated with Glycocholic Acid] affects bile acid metabolic process] which affects the abundance of Chenodeoxycholic Acid], in Hepatocytes, Cell Line (PMID 32152650)
- nefazodone affects the reaction [[[the compound co-treated with Deoxycholic Acid co-treated with Chenodeoxycholic Acid co-treated with Glycodeoxycholic Acid co-treated with Glycocholic Acid] affects bile acid metabolic process] which affects the abundance of Deoxycholic Acid], in Hepatocytes, Cell Line (PMID 32152650)
- nefazodone affects the reaction [[[the compound co-treated with Deoxycholic Acid co-treated with Chenodeoxycholic Acid co-treated with Glycodeoxycholic Acid co-treated with Glycocholic Acid] affects bile acid metabolic process] which affects the abundance of the compound], in Hepatocytes, Cell Line (PMID 32152650)
- nefazodone affects the reaction [[[the compound co-treated with Deoxycholic Acid co-treated with Chenodeoxycholic Acid co-treated with Glycodeoxycholic Acid co-treated with Glycocholic Acid] affects bile acid metabolic process] which affects the abundance of Glycodeoxycholic Acid], in Hepatocytes, Cell Line (PMID 32152650)
- [Lopinavir affects bile acid secretion] which results in decreased abundance of the compound, in Hepatocytes, Cells, Cultured (PMID 35724847)
- Chloroquine promotes the reaction [the compound results in increased cell death], in Liver, Cell Line (PMID 32439580)
- the compound results in increased cell death, in Hep G2 Cells (PMID 26176423)
- the compound results in increased cell death, in Hepatocytes, Cells, Cultured (PMID 26176423)
- the compound results in increased cell death, in Liver, Cell Line (PMID 32439580)
- Sirolimus inhibits the reaction [the compound results in increased cell death], in Liver, Cell Line (PMID 32439580)
- TFE3 protein inhibits the reaction [the compound results in increased cell death], in Liver, Cell Line (PMID 32439580)
- [Tobramycin affects cellular response to bile acid] results in decreased transport of [Taurocholic Acid co-treated with Taurochenodeoxycholic Acid co-treated with Glycocholic Acid co-treated with the compound], in Caco-2 Cells (PMID 36889625)
- [Tobramycin affects cellular response to bile acid] which results in decreased transport of the compound, in Caco-2 Cells (PMID 36889625)
- [[Bile Acids and Salts co-treated with Isoniazid] results in increased import across plasma membrane] which results in increased uptake of the compound, in Hepatocytes, Cell Line, Tumor (PMID 32673658)
- the compound results in increased necrotic cell death, in Liver, Cell Line, Tumor (PMID 26176423)
- the compound results in increased pH elevation, in Liver, Cell Line, Lysosomes (PMID 32439580)
- TFE3 protein inhibits the reaction [the compound results in increased pH elevation], in Liver, Cell Line, Lysosomes (PMID 32439580)
- [perfluoro-n-nonanoic acid results in increased positive regulation of bile acid metabolic process] which results in increased abundance of the compound, in Liver (PMID 34627976)
- [perfluorooctane sulfonic acid results in increased positive regulation of bile acid metabolic process] which results in increased abundance of the compound, in Liver (PMID 34627976)
- [perfluorooctanoic acid results in increased positive regulation of bile acid metabolic process] which results in increased abundance of the compound, in Liver (PMID 34627976)
- the compound results in decreased proteolysis, in Liver, Cell Line, Intracellular Space (PMID 32439580)
- TFE3 protein inhibits the reaction [the compound results in decreased proteolysis], in Liver, Cell Line, Intracellular Space (PMID 32439580)
- Acetylcysteine inhibits the reaction [[the compound affects reactive oxygen species metabolic process] which results in increased abundance of Reactive Oxygen Species], in Liver, Cell Line (PMID 32439580)
- the compound affects reactive oxygen species metabolic process, in Liver, Cell Line (PMID 32439580)
- [the compound affects reactive oxygen species metabolic process] which results in increased abundance of Reactive Oxygen Species, in Liver, Cell Line (PMID 32439580)

Compound: Glycochenodeoxycholic Acid (MeSH D005999)
